MNXR172321: N-hydroxyarylamine O-acetyltransferase

Reaction: N-Acetyl-4-hydroxyaniline + CoA = acetyl-CoA + 4-aminophenol
Not balanced or not checked.
Compounds:
- N-Acetyl-4-hydroxyaniline (MNXM1099771; sabiorkM:30265)
- CoA (MNXM727276; chebi:57287), C21H32N7O16P3S, charge -4, SMILES CC(C)(COP(=O)([O-])OP(=O)([O-])OC[C@H]1O[C@@H](N2C=NC3=C2N=CN=C3N)[C@H](O)[C@@H]1OP(=O)([O-])[O-])[C@@H](O)C(=O)NCCC(=O)NCCS
- acetyl-CoA (MNXM1104266; chebi:57288), C23H34N7O17P3S, charge -4, SMILES CC(=O)SCCNC(=O)CCNC(=O)[C@H](O)C(C)(C)COP(=O)([O-])OP(=O)([O-])OC[C@H]1O[C@@H](N2C=NC3=C2N=CN=C3N)[C@H](O)[C@@H]1OP(=O)([O-])[O-]
- 4-aminophenol (MNXM1712; chebi:17602), C6H7NO, charge 0, SMILES NC1=CC=C(O)C=C1
EC numbers: 2.3.1.118 (N-hydroxyarylamine O-acetyltransferase)

The same reaction in each source database:
- SABIO-RK 14458: Acetyl-CoA + 4-Hydroxyaniline = Coenzyme A + N-Acetyl-4-hydroxyaniline
